Relations of Homo sapiens GRM7 in Comparative Toxicogenomics Database, through Pathway Commons

GRM7 is affected by 2-palmitoylglycerol [PMID 37199045]; N-methyl-4-phenylpyridinium [PMID 12710931]; Resveratrol [PMID 23557933]; aflatoxin B1 [PMID 27153756]; arsenite(3-) [PMID 23974009]; benzo[a]pyrene [PMID 27901495, 30157460]; bisphenol A [PMID 31601247]; crocidolite asbestos [PMID 17331233]; fonofos [PMID 22847954]; parathion [PMID 22847954]; taurine [PMID 16579726]; terbufos [PMID 22847954]; testosterone [PMID 33359661]; triclosan [PMID 30510588]; valproic acid [PMID 29154799].